ω-sulfo-II-dihydromenaquinone-9 biosynthesis

2 reactions in ModelSEED biochemistry, ordered through shared intermediates.

1. unnamed reaction (rxn47060): O2 + 2 H+ + MK-9(H2 + 2 Reduced-ferredoxins <=> H2O + 2 Oxidized-ferredoxins + omega-hydroxy-MK-9 DH-2. EC 1.14.15.27
2. unnamed reaction (rxn41467): 3-phosphoadenylylsulfate + omega-hydroxy-MK-9 DH-2 <=> Adenosine 3-5-bisphosphate + H+ + S881. EC 2.8.2.f

Classes: Quinol and Quinone Biosynthesis; Cofactor, Prosthetic Group, Electron Carrier, and Vitamin Biosynthesis